ADRA1B-CAVIN4 complex
Homo sapiens, CORUM

The actions of catecholamines on adrenergic receptors (ARs) induce sympathetic responses, and sustained activation of the sympathetic nervous system results in disrupted circulatory homeostasis. In cardiomyocytes, alpha1-ARs localize to flask-shaped membrane microdomains known as "caveolae." Caveolae require both caveolin and cavin proteins for their biogenesis and function. MURC/Cavin-4 bound to alpha1A- and alpha1B-ARs as well as ERK1/2 in caveolae, and spatiotemporally modulated MEK/ERK signaling in response to alpha1-AR stimulation. Thus, MURC/Cavin-4 facilitates ERK1/2 recruitment to caveolae and efficient alpha1-AR signaling mediated by caveolae in cardiomyocytes (PMID: 24567387).

Functions: caveola; G protein-coupled receptor signaling pathway; ERK1 and ERK2 cascade; adrenergic receptor signaling pathway
Cell line: COS cells
Purification: coimmunoprecipitation
Reference: PMID 24567387

Subunits (2):
- ADRA1B (adrenoceptor alpha 1B): Alpha-1B adrenergic receptor
- CAVIN4 (caveolae associated protein 4): Caveolae-associated protein 4
